# Ctcf-Dnmt1-Parp1 complex
Organism: Mus musculus
Source: CORUM 5.0

Subunits:
Ctcf
Dnmt1
Parp1